Pathway figure: Biosynthetic pathways to TDP-d-ravidosamine (17), TDP-d-mycaminose (22), and TDP-3-N-acetamido-3,6-dideoxy-d-galactose (18)
Paper: Characterization of the TDP-d-ravidosamine biosynthetic pathway: one-pot enzymatic synthesis of TDP-d-ravidosamine from thymidine-5-phosphate and glucose-1-phosphate. Madan K. Kharel, et al. Org Biomol Chem. ;9(6):1799-1808. PMC4482361, S1
